IGLC1: pathway-derived functional interactions
Reactome functional interaction network. Organism: Homo sapiens.

IGLC1 acts on [catalysis, same complex, shared input] VAV2, VAV3.
IGLC1 acts on [catalysis] C2, C4A, C4B, GAB2, GRAP2, ITK, LAT, LAT2, LCP2, PRKCQ, RAC1, SHC1, TEC.
IGLC1 acts on and is acted on by [activation, catalysis, same complex, shared input] C1QA, C1QB, C1QC.
IGLC1 acts on and is acted on by [catalysis, same complex, shared input] BLNK, BTK, CD247, CD3G, CD79A, CD79B, FCGR1A, FCGR2A, FCGR3A, GRB2, IGHD, IGHG1, IGHG2, IGHG3, IGHG4, IGHM, IGHV, IGHV1-2, IGHV1-46, IGHV1-69, IGHV2-5, IGHV2-70, IGHV3-11, IGHV3-13, IGHV3-23, IGHV3-30, IGHV3-33, IGHV3-48, IGHV3-53, IGHV3-7, IGHV3-9, IGHV4-34, IGHV4-39, IGHV4-59, IGHV7-81, IGLV1-40, IGLV1-44, IGLV1-47, IGLV1-51, IGLV2-11, IGLV2-14, IGLV2-23, IGLV2-8, IGLV3-1, IGLV3-19, IGLV3-21, IGLV3-25, IGLV3-27, IGLV6-57, IGLV7-43, NCK1, PLCG1, PLCG2, SH3KBP1, SOS1, V1-11, V1-13, V1-16, V1-20, V1-3, V1-5, V1-7, V1-9, V2-11, V2-15, V2-17, V2-19, V2-8, V3-2, V3-3, V3-4, V4-1, V4-2, V4-6, V5-1, V5-4, V5-6, VAV1.
IGLC1 acts on and is acted on by [catalysis, shared input] IGKC, IGKV1-12, IGKV1-16, IGKV1-17, IGKV1-33, IGKV1-39, IGKV1-5, IGKV1D-12, IGKV1D-16, IGKV2-29, IGKV2-30, IGKV2D-28, IGKV2D-30, IGKV2D-40, IGKV3-11, IGKV3-15, IGKV3-20, IGKV3D-20, IGKV4-1, IGKV5-2, IGLC2, IGLC3, IGLC6, IGLC7, IGLV.
IGLC1 inhibits (-) and is acted on by [catalysis, inhibition, same complex] LYN.
IGLC1 inhibits (-) and is acted on by [catalysis, inhibition] BLK, FYN.
IGLC1 is acted on by [activation] CRP.
IGLC1 is acted on by [catalysis, inhibition, same complex, shared input] SYK.
IGLC1 is acted on by [catalysis] FGR, HCK, SRC, YES1.
IGLC1 is functionally linked, without direction, to [same complex, same reaction, shared input] CD22, PTPN6.
IGLC1 is functionally linked, without direction, to [same complex, shared input] CRK, DOCK1, ELMO1, ELMO2, FCAMR, FCER1A, FCER1G, FCGR2B, MS4A2, PIK3CA, PIK3CB, PIK3R1, PIK3R2, SERPING1.
IGLC1 is functionally linked, without direction, to [same complex] AMBP, C1R, C1S, IGHA1, IGHA2, IGHE, JCHAIN.
IGLC1 is functionally linked, without direction, to [shared input] ACTR2, ACTR3, ARPC1A, ARPC1B, ARPC2, ARPC3, ARPC4, ARPC5, MYH2, MYO1C.